Relations of Homo sapiens Kinetensin 1-3 in Recon X, through Pathway Commons
The pairs below are inferred automatically from reactions and complexes. Any citations are for those, not for the pair itself.

Kinetensin 1-3 reacts with L-leucine [PMID 1800960].